Organism: Clostridioides difficile 630
EC: 2.2.1.2
Specific function: Transaldolase is important for the balance of metabolites in the pentose-phosphate pathway.
Domains: Transaldolase (PF00923)

Associated metabolites
D-Erythrose

Pathways
Biosynthesis of amino acids (map01230); Biosynthesis of secondary metabolites (map01110); Carbon metabolism (map01200); Microbial metabolism in diverse environments (map01120); Pentose phosphate pathway (map00030)

Gene Ontology
Biological process: pentose-phosphate shunt; carbohydrate metabolic process
Cellular component: cytoplasm
Molecular function: sedoheptulose-7-phosphate:D-glyceraldehyde-3-phosphate glyceronetransferase activity; aldehyde-lyase activity

References
PMID 16804543

Protein: Probable transaldolase (gene TAL, UniProt Q185K3, HMDBP12993)